Caption: Proposed novel signaling pathway by which H2S induces DSM phasic contractions. H2S promotes neuronal ACh release from bladder nerve endings, in a Ca2+-dependent manner. In parallel, H2S inhibits BK channels directly, and thus depolarizes the DSM cell membrane potential causing an increase in the basal Ca2+ levels and the amplitude of the Ca2+ transients. Collectively, this leads to an increase in DSM phasic contractions.
Paper: Novel mechanism of hydrogen sulfide-induced guinea pig urinary bladder smooth muscle contraction: role of BK channels and cholinergic neurotransmission. Vítor S. Fernandes, et al. Am J Physiol Cell Physiol. 2015 Jul 15;309(2):C107-C116. PMC4504942, F10
Pathway figure: Proposed novel signaling pathway by which H2S induces DSM phasic contractions
